# probable major facilitator superfamily (MFS) transporter probable MFS transporter (PA2055)

Organism: Pseudomonas aeruginosa PAO1
Location: Cytoplasmic Membrane
General function: transmembrane transport